Amogastrin (JAN/INN)
KEGG drug D01237

Properties:
Formula: C35H46N6O8S
Exact mass: 710.3098
Mol weight: 710.84

Efficacy:
Stimulant (gastric secretory)

Cross-references:
CAS: 16870-37-4
PubChem: 7848300
ChEBI: 31207
LigandBox: D01237
NIKKAJI: J981D
